RAB11FIP5 (RAB11 family interacting protein 5)
Homo sapiens, PhosphoSitePlus regulatory sites

Protein type: Cytoskeletal
UniProt: Q9BXF6

Modified sites with a known effect (1):
- T276 phosphorylation: GPGAELLtRSPSRSS | function: molecular association, regulation; intracellular localization | process: cell cycle regulation | protein binding: SNX18 (disrupted) | note: regulates apical lumen formation | PMID 24591568
